Relations of Homo sapiens POMGNT1 in Comparative Toxicogenomics Database, through Pathway Commons

POMGNT1 is affected by 17beta-estradiol [PMID 19167446]; acrylamide [PMID 32763439]; aflatoxin B1 [PMID 27153756]; atrazine [PMID 22378314]; benzo[a]pyrene [PMID 27901495]; bisphenol A [PMID 25047013, 30816183, 32528016, 34947998]; cadmium atom [PMID 35301059]; cisplatin [PMID 27392435]; copper(II) sulfate [PMID 19549813]; cyclosporin A [PMID 25562108]; paracetamol [PMID 21420995, 22230336]; phenobarbital [PMID 19159669]; valproic acid [PMID 17292431, 25979313]; zoledronic acid [PMID 20977926].